Regulated entity: RBM38
Type: protein
Organism: Homo sapiens
Identifier: Q9H0Z9
Protein name: RNA-binding protein 38

Curated causal relations that act on it:
- PPM1D (Protein phosphatase 1D) up-regulates the activity of RBM38 by dephosphorylation at Ser195 (DQYPYAAsPATAASF).
  Evidence (PMID 25823026; Homo sapiens): Interestingly, we showed that PPM1D directly interacts with and dephosphorylates RBM38 at serine 195.
- GSK3B (Glycogen synthase kinase-3 beta) down-regulates RBM38 by phosphorylation at Ser195 (DQYPYAAsPATAASF).
  Evidence (PMID 24142875; Homo sapiens): Here, we showed that rnpc1 is phosphorylated at ser195 by glycogen synthase kinase 3 (gsk3). We also provided evidence that ser195 phosphorylation converts rnpc1 from a repressor to an activator of p53.